Pathway figure: Hypothetical Model for the Transduction of Synaptic Stimuli to Long-Term Plasticity
Paper: New ribosomes for new memories?. A Iván Hernández, et al. Commun Integr Biol. 2015 Mar-Apr;8(2):e1017163. PMC4594611, F1
Text mining of the figure suggests these Homo sapiens genes: POLI, PARP1, MTOR

Caption: Hypothetical Model for the Transduction of Synaptic Stimuli to Long-Term Plasticity. Synaptic stimulation triggers adenylate cyclase (AC) resulting in the rapid release of cAMP and the activation of the cAMP-PKA-ERK pathway. Stimuli leading to long-term plasticity activate mTOR-dependent translation of preexisting RNA granules (red). Simultaneously, the PKA-ERK pathway induces the synthesis and activation of chromatin remodeling factors (e.g. PARP-1) that opens the chromatin allowing plasticity-dependent transcription to take place. Crucial among the new transcripts are precursor rRNAs required for the formation of new ribosomes. We hypothesize that new and qualitatively different ribosomes are assembled into new RNA granules (green) and shipped to activated synapses to maintain, through local protein synthesis, the long-lasting changes required for long-term synaptic plasticity and memory.
